probable transcriptional regulator (PA3067)

Organism: Pseudomonas aeruginosa PAO1
Location: Unknown
General function: regulation of transcription, DNA-templated, transcription initiation from RNA polymerase II promoter
Specific function: sequence-specific DNA binding transcription factor activity